Type: protein
Organism: Homo sapiens

Targets:
[this protein] up-regulates the activity of SNAP29 by phosphorylation at Ser105. PMID 29454964
[this protein] down-regulates the activity of [this protein] by phosphorylation at Thr165. PMID 27489110

Regulator: NEK3
Identifier: P51956
Protein name: Serine/threonine-protein kinase Nek3